beta-lactamase class A CARB-1, PSE family
KEGG ortholog K18795
Symbol: blaCARB-1
EC: 3.5.2.6

Pathways:
  beta-Lactam resistance (map01501)

Functional classification:
  KEGG Orthology (KO) > Brite Hierarchies > Protein families: signaling and cellular processes > Antimicrobial resistance genes
  Enzymes > 3. Hydrolases > 3.5  Acting on carbon-nitrogen bonds, other than peptide bonds > 3.5.2  In cyclic amides > 3.5.2.6  beta-lactamase
  Antimicrobial resistance genes > Gene variants > beta-Lactamase genes > Class A [MT]
  Antimicrobial resistance: KEGG signatures [br01600.html] > Signature KOs for antimicrobial resistance

Cross-references:
  COG: COG2367
  GO: 0008800

References:
  Huovinen P and Jacoby GA. Sequence of the PSE-1 beta-lactamase gene. Antimicrob Agents Chemother 35:2428-30 (1991) PMID:1804019
  Lachapelle J et al. Characterization of the blaCARB-3 gene encoding the carbenicillinase-3 beta-lactamase of Pseudomonas aeruginosa. Gene 102:7-12 (1991) PMID:1650733
